GF 109203X
KEGG compound C11238
Also called: Bisindolylmaleimide I

[Properties]
* Formula: C25H24N4O2
* Exact mass: 412.1899
* Mol weight: 412.4837

[Cross-references]
* CAS: 133052-90-1
* PubChem: 13417
* ChEBI: 229916
* PDB-CCD: BI1[PDBj]
* NIKKAJI: J491.386H
